seryl-leucyl-isoleucyl-glycyl--arginyl-leucinamide
organism not stated, Comparative Toxicogenomics Database, MeSH C112356

Seryl-leucyl-isoleucyl-glycyl--arginyl-leucinamide results in increased activity of protein:
- F2RL1 (PMID 19712758)
